Thiamine Biosynthesis

ModelSEED biochemistry holds 43 reactions in this class.

Broader classes: Vitamin Biosynthesis; Cofactor, Prosthetic Group, Electron Carrier, and Vitamin Biosynthesis

Narrower classes: 4-amino-2-methyl-5-diphosphomethylpyrimidine biosynthesis; Thiamine Diphosphate Biosynthesis; Thiamine Salvage; Thiazole Biosynthesis

Pathways whose reactions all fall in this class (21):
- 4-amino-2-methyl-5-diphosphomethylpyrimidine biosynthesis (2 reactions)
- 4-amino-2-methyl-5-diphosphomethylpyrimidine biosynthesis (yeast) (9 reactions)
- base-degraded thiamine salvage (2 reactions)
- hydroxymethylpyrimidine salvage (2 reactions)
- L-alanine biosynthesis III (2 reactions)
- superpathway of thiamine diphosphate biosynthesis I (14 reactions)
- superpathway of thiamine diphosphate biosynthesis II (13 reactions)
- superpathway of thiamine diphosphate biosynthesis III (eukaryotes) (8 reactions)
- thiamine diphosphate biosynthesis I (E. coli) (2 reactions)
- thiamine diphosphate biosynthesis II (Bacillus) (2 reactions)
- thiamine diphosphate biosynthesis III (Staphylococcus) (3 reactions)
- thiamine diphosphate biosynthesis IV (eukaryotes) (3 reactions)
- thiamine formation from pyrithiamine and oxythiamine (yeast) (6 reactions)
- thiamine salvage I (2 reactions)
- thiamine salvage II (5 reactions)
- thiamine salvage III (1 reactions)
- thiamine salvage IV (yeast) (7 reactions)
- thiamine triphosphate metabolism (2 reactions)
- thiazole biosynthesis I (facultative anaerobic bacteria) (10 reactions)
- thiazole biosynthesis II (aerobic bacteria) (9 reactions)
- thiazole biosynthesis III (eukaryotes) (3 reactions)